Lessons from mathematically modeling the NFKB pathway
Lessons from mathematically modeling the NF-κB pathway. Soumen Basak, et al. Immunol Rev. ;246(1):221-238. PMC3343698, F7

The NF-κB Signaling system may be described in terms of two interconnected networks: the NF-κB network (left) that depicts monomer expression (inducible in green arrows), pre-cursor processing and other regulated steps (blue), and dimer formation (black arrows); and the IκB network which depicts IκB synthesis (green arrows), IκB interactions with NF-κB dimers (black inhibitory connectors), and IκB degradation (blue arrows). Understanding how the kinetic mechanisms in each network combine to control the activity of multiple NF-κB dimers in different cell types remains an important future goal.

Possible Homo sapiens genes, matched automatically to the figure's text: NFKB1, RELA, RELB, REL, NFKB2, CHUK, CUX1, OAS3, PMEL, SART3, TPX2, SND1, ASCC2, CDH13, SCYL1, FKBP4, GTF2H4, PMPCB, PSIP1, H3P42, CD40, ARHGEF7, ASCC1, H3P40, IKBKB, NFKBIA
